Relations of Homo sapiens PDLIM2 in Comparative Toxicogenomics Database, through Pathway Commons
This database curates links between chemicals and genes. Its gene-to-gene pairs are inferred by rule, often only because both genes are linked to the same chemical, so the cited papers may not show a direct effect.

PDLIM2 has its expression controlled by TGFB1 [PMID 30165855].
PDLIM2 is affected by 17beta-estradiol [PMID 30165855]; 2,2',4,4'-Tetrabromodiphenyl ether [PMID 31675489]; 2,3,7,8-tetrachlorodibenzodioxine [PMID 21570461, 21632981, 22298810, 26238291, 33387578]; 2,4,6-tribromophenol [PMID 31675489]; 2,4-dibromophenyl 2,4,6-tribromophenyl ether [PMID 31675489]; 3,3',4,4',5-pentachlorobiphenyl [PMID 19692669]; 4-\{[(5,5,8,8-tetramethyl-5,6,7,8-tetrahydronaphthalen-2-yl)carbonyl]amino\}benzoic acid [PMID 16982809]; O-methyleugenol [PMID 32234424]; Rosiglitazone [PMID 16982809]; S-(1,2-dichlorovinyl)-L-cysteine [PMID 35811015]; Vitamin E [PMID 19244175]; acrolein [PMID 32699268]; aflatoxin B1 [PMID 27153756]; all-trans-retinoic acid [PMID 21934132, 33167477]; alpha-pinene [PMID 32699268]; amiodarone [PMID 19774075]; aristolochic acid A [PMID 33212167]; benzo[a]pyrene [PMID 22228805, 22316170, 27901495, 32234424]; benzo[e]pyrene [PMID 30157460]; bis(2-ethylhexyl) phthalate [PMID 31163220]; caffeine [PMID 35688186]; calcitriol [PMID 21592394]; coumarin [PMID 35688186]; daidzein [PMID 16963248]; genistein [PMID 16963248].
PDLIM2 is affected by glycitein [PMID 16963248]; ivermectin [PMID 32959892]; kojic acid [PMID 16595896]; lipopolysaccharide [PMID 25613284, 35811015]; methapyrilene [PMID 30157460]; methylmercury chloride [PMID 23179753]; ozone [PMID 32699268, 35430440]; paracetamol [PMID 29067470, 33387578]; testosterone [PMID 21592394, 33359661]; volatile organic compound [PMID 32699268].